Ankrah2021 - Genome scale metabolic model of Drosophila gut microbe Acetobacter tropicalis (BioModels MODEL2002040004): Purine metabolism
Organism: Acetobacter tropicalis
38 reactions and 30 genes.

- ATP + dAMP ⇌ ADP + dADP in the cytoplasm. Deoxyadenylate kinase (EC 2.7.4.3, 2.7.4.13, 2.7.4.11), encoded by AtDm6_0423.
- ATP + IDP ⇌ ADP + ITP in the cytoplasm. Nucleoside diphosphate kinase  ATPIDP (EC 2.7.4.6), encoded by AtDm6_3279.
- dGTP + H2O → Deoxyguanosine + Inorganic triphosphate in the cytoplasm. Nucleoside triphosphate tripolyhydrolase (EC 3.1.5.1), encoded by AtDm6_2573.
- Deoxyguanosine + Phosphate ⇌ 2-Deoxy-D-ribose 1-phosphate + Guanine in the cytoplasm. Purine-nucleoside phosphorylase (Deoxyguanosine) (EC 2.4.2.1, 2.4.2.4), encoded by AtDm6_3494.
- Deoxyuridine + Phosphate ⇌ 2-Deoxy-D-ribose 1-phosphate + Uracil in the cytoplasm. Deoxyuridine phosphorylase (EC 2.4.2.1, 2.4.2.3, 2.4.2.2, 2.4.2.4), encoded by AtDm6_3494.
- Deoxyadenosine + Phosphate ⇌ 2-Deoxy-D-ribose 1-phosphate + Adenine in the cytoplasm. Purine-nucleoside phosphorylase (Deoxyadenosine) (EC 2.4.2.1), encoded by AtDm6_3494.
- Deoxyinosine + Phosphate ⇌ 2-Deoxy-D-ribose 1-phosphate + Hypoxanthine in the cytoplasm. Purine-nucleoside phosphorylase (Deoxyinosine) (EC 2.4.2.1, 2.4.2.4), encoded by AtDm6_3494.
- H2O + Hypoxanthine + NAD+ → H+ + NADH + Xanthine in the cytoplasm. Hypoxanthine dehydrogenase (EC 1.17.1.4), encoded by AtDm6_1570 or AtDm6_1569 or AtDm6_0208.
- 5-Phospho-alpha-D-ribose 1-diphosphate + Xanthine → Diphosphate + Xanthosine 5-phosphate in the cytoplasm. Xanthine phosphoribosyltransferase (EC 2.4.2.22), encoded by AtDm6_1457.
- H2O + NAD+ + Xanthine → H+ + NADH + Urate in the cytoplasm. Xanthine dehydrogenase (EC 1.17.1.4), encoded by AtDm6_1570 or AtDm6_1569 or AtDm6_0208.
- H2O + O2 + Urate → 5-Hydroxyisourate + Hydrogen peroxide + H+ in the cytoplasm. Urate oxidase (EC 1.7.3.3), encoded by AtDm6_1575.
- 5-Hydroxyisourate + H2O → 5-Hydroxy-2-oxo-4-ureido-2,5-dihydro-1H-imidazole-5-carboxylate in the cytoplasm. Hydroxyisourate hydrolase (EC 3.5.2.17), encoded by AtDm6_1573.
- 5-Hydroxy-2-oxo-4-ureido-2,5-dihydro-1H-imidazole-5-carboxylate + H+ → Allantoin + CO2 in the cytoplasm. Allantoin synthetase (EC 4.1.1.97), encoded by AtDm6_1574.
- Phosphate + Xanthosine ⇌ alpha-D-Ribose 1-phosphate + Xanthine in the cytoplasm. Purine-nucleoside phosphorylase (Xanthosine) (EC 2.4.2.1, 2.4.2.-), encoded by AtDm6_3494.
- Adenosine + Phosphate ⇌ Adenine + alpha-D-Ribose 1-phosphate in the cytoplasm. Purine-nucleoside phosphorylase (Adenosine) (EC 2.4.2.1), encoded by AtDm6_3494.
- Adenine + H2O + H+ → Hypoxanthine + Ammonium in the cytoplasm. Adenine deaminase (EC 3.5.4.2), encoded by AtDm6_1532.
- Inosine + Phosphate ⇌ Hypoxanthine + alpha-D-Ribose 1-phosphate in the cytoplasm. Purine-nucleoside phosphorylase (Inosine) (EC 2.4.2.1, 2.4.2.15), encoded by AtDm6_3494.
- Guanosine + Phosphate ⇌ Guanine + alpha-D-Ribose 1-phosphate in the cytoplasm. Purine-nucleoside phosphorylase (Guanosine) (EC 2.4.2.1, 2.4.2.15), encoded by AtDm6_3494.
- Guanine + 5-Phospho-alpha-D-ribose 1-diphosphate → GMP + Diphosphate in the cytoplasm. Guanine phosphoribosyltransferase (EC 2.4.2.8), encoded by AtDm6_1457.
- Guanine + H2O + H+ → Ammonium + Xanthine in the cytoplasm. Guanine deaminase (EC 3.5.4.3), encoded by AtDm6_0350 or AtDm6_0681.
- ATP + GTP → AMP + Guanosine 3-diphosphate 5-triphosphate + H+ in the cytoplasm. GTP diphosphokinase (EC 2.7.6.5), encoded by AtDm6_0699.
- Guanosine 3-diphosphate 5-triphosphate + H2O → GTP + Diphosphate in the cytoplasm. Guanosine 3'-diphosphate 5'-triphosphate 3'-diphosphatase (EC 3.1.7.2), encoded by AtDm6_0699.
- Guanosine 3-diphosphate 5-triphosphate + H2O → H+ + Phosphate + Guanosine 3',5'-bis(diphosphate) in the cytoplasm. Guanosine-5'-triphosphate,3'-diphosphate diphosphatase (EC 3.6.1.11, 3.6.1.40), encoded by AtDm6_0145.
- H2O + Guanosine 3',5'-bis(diphosphate) → GDP + Diphosphate in the cytoplasm. Guanosine-3',5'-bis(diphosphate) 3'-diphosphatase (EC 3.1.7.2), encoded by AtDm6_0699.
- ATP + GDP → AMP + H+ + Guanosine 3',5'-bis(diphosphate) in the cytoplasm. GDP diphosphokinase (EC 2.7.6.5), encoded by AtDm6_0699.
- ADPribose + H2O → AMP + 2 H+ + alpha-D-Ribose 5-phosphate in the cytoplasm. ADPribose diphosphatase (EC 3.6.1.13), encoded by AtDm6_1187 or AtDm6_3524.
- P1,P4-Bis(5'-adenosyl) tetraphosphate + H2O → 2 ADP + 2 H+ in the cytoplasm. Ap4A hydrolase (EC 3.6.1.41), encoded by AtDm6_3599.
- ATP + GTP + H2O + Sulfate → Adenosine 5'-phosphosulfate + GDP + Phosphate + Diphosphate in the cytoplasm. Sulfate adenyltransferase (EC 2.7.7.4, 2.7.1.25), encoded by AtDm6_2966 and AtDm6_2965.
- Adenosine + ATP → ADP + AMP + H+ in the cytoplasm. Adenosine kinase (EC 2.7.1.20, 2.7.1.74), encoded by AtDm6_0329.
- ATP → cAMP + Diphosphate in the cytoplasm. Adenylate cyclase (EC 4.6.1.1), encoded by AtDm6_1142 or AtDm6_0345.
- cAMP + H2O → AMP + H+ in the cytoplasm. 3',5'-cyclic-nucleotide phosphodiesterase (EC 3.1.4.17), encoded by AtDm6_0542.
- 3',5'-Cyclic GMP + H2O → GMP + H+ in the cytoplasm. 3',5'-cyclic-nucleotide phosphodiesterase (EC 3.1.4.17), encoded by AtDm6_0542.
- AMP + H2O → Adenine + alpha-D-Ribose 5-phosphate in the cytoplasm. AMP nucleosidase (EC 3.2.2.4), encoded by AtDm6_0594.
- Adenosine + H2O + H+ → Inosine + Ammonium in the cytoplasm. Adenosine deaminase (EC 3.5.4.4), encoded by AtDm6_1770.
- H2O + Inosine → Hypoxanthine + D-Ribose in the cytoplasm. Inosine hydrolase (EC 3.2.2.1), encoded by AtDm6_0141 or AtDm6_0501 or AtDm6_0136.
- Deoxyadenosine + H2O + H+ → Deoxyinosine + Ammonium in the cytoplasm. Deoxyadenosine deaminase (EC 3.5.4.4), encoded by AtDm6_1770.
- H2O + Xanthosine → D-Ribose + Xanthine in the cytoplasm. Xanthosine hydrolase (EC 3.2.2.1), encoded by AtDm6_0141 or AtDm6_0501 or AtDm6_0136.
- Adenosine + H2O → Adenine + D-Ribose in the cytoplasm. Adenosine hydrolase (EC 3.2.2.1), encoded by AtDm6_0141 or AtDm6_0501 or AtDm6_0136.